Curated chemical-gene interactions, Comparative Toxicogenomics Database
Organism: Drosophila melanogaster

Interactions in context:
- [epigallocatechin gallate co-treated with gallocatechol co-treated with the compound co-treated with Catechin co-treated with CAT protein] results in decreased susceptibility to Hydrogen Peroxide (PMID 17440995)
- [epigallocatechin gallate co-treated with gallocatechol co-treated with the compound co-treated with Catechin co-treated with CAT protein] results in decreased susceptibility to Paraquat (PMID 17440995)
- [epigallocatechin gallate co-treated with gallocatechol co-treated with the compound co-treated with Catechin] results in increased activity of CAT protein (PMID 17440995)
- [epigallocatechin gallate co-treated with gallocatechol co-treated with the compound co-treated with Catechin co-treated with SOD1 protein] results in decreased susceptibility to Hydrogen Peroxide (PMID 17440995)
- [epigallocatechin gallate co-treated with gallocatechol co-treated with the compound co-treated with Catechin co-treated with SOD1 protein] results in decreased susceptibility to Paraquat (PMID 17440995)
- [epigallocatechin gallate co-treated with gallocatechol co-treated with the compound co-treated with Catechin] results in increased activity of SOD1 protein (PMID 17440995)
- [epigallocatechin gallate co-treated with gallocatechol co-treated with the compound co-treated with Catechin] results in increased activity of SOD2 protein (PMID 17440995)

Compound: epicatechin gallate (MeSH C062669)
